MNXR193629: reaction in the MetaNetX namespace

Reaction: creatinine phosphate + H2O = creatinine + phosphate
Mass and charge balanced.
Compounds:
- creatinine phosphate (MNXM47773; metacycM:CPD-10788), C4H6N3O4P, charge -2, SMILES CN1CC(=O)N(P(=O)([O-])[O-])C1=N
- H2O (WATER; mnx:WATER), H2O, charge 0, SMILES [H]O[H]
- creatinine (MNXM728946; chebi:16737), C4H7N3O, charge 0, SMILES CN1CC(=O)NC1=N
- phosphate (MNXM9; chebi:43474), HO4P, charge -2, SMILES [H]OP(=O)([O-])[O-]

The same reaction in each source database:
- MetaCyc RXN-22063: creatinine phosphate + H2O => creatinine + phosphate
